# YARS1
Organism: Homo sapiens

Complexes listed under this subunit:
1. YARS1 x4 [PDB; PDB:1ntg]
2. HT_DM_Cluster101: EIF4B, YARS1, PRSS54, PRSS55, PNPLA5, PNPLA1, PNPLA2, PNPLA3 [Compleat; PMID 22036573]